MNXR175272: alcohol dehydrogenase

Reaction: NADH + Aldehydes = Primary-Alcohols + NAD(+)
Not balanced or not checked.
Compounds:
- NADH (MNXM10; chebi:57945), C21H27N7O14P2, charge -2, SMILES NC(=O)C1=CN([C@@H]2O[C@H](COP(=O)([O-])OP(=O)([O-])OC[C@H]3O[C@@H](N4C=NC5=C4N=CN=C5N)[C@H](O)[C@@H]3O)[C@@H](O)[C@H]2O)C=CC1
- Aldehydes (MNXM491164; seedM:cpd22319), CHO*, charge 0, SMILES [*]C([H])=O
- Primary-Alcohols (MNXM680779; seedM:cpd27914), CH3O*, charge 0, SMILES [*]C([H])([H])O[H]
- NAD(+) (MNXM8; chebi:57540), C21H26N7O14P2, charge -1, SMILES NC(=O)C1=CC=C[N+]([C@@H]2O[C@H](COP(=O)([O-])OP(=O)([O-])OC[C@H]3O[C@@H](N4C=NC5=C4N=CN=C5N)[C@H](O)[C@@H]3O)[C@@H](O)[C@H]2O)=C1
EC numbers: 1.1.1.1 (alcohol dehydrogenase)

The same reaction in each source database:
- ModelSEED rxn19086 (alcohol dehydrogenase; ADH; ALCOHOL-DEHYDROG-GENERIC-RXN.c; NAD-dependent alcohol dehydrogenase; NAD-specific aromatic alcohol dehydrogenase; NADH-alcohol dehydrogenase; NADH-aldehyde dehydrogenase; alcohol dehydrogenase (NAD); alcohol:NAD+ oxidoreductase; aldehyde reductase; aliphatic alcohol dehydrogenase; ethanol dehydrogenase; primary alcohol dehydrogenase; yeast alcohol dehydrogenase): NAD + Primary-Alcohols = NADH + H+ + Aldehydes
- ModelSEED rxn19087 (alcohol dehydrogenase; ADH; ALCOHOL-DEHYDROG-GENERIC-RXN.m; NAD-dependent alcohol dehydrogenase; NAD-specific aromatic alcohol dehydrogenase; NADH-alcohol dehydrogenase; NADH-aldehyde dehydrogenase; alcohol dehydrogenase (NAD); alcohol:NAD+ oxidoreductase; aldehyde reductase; aliphatic alcohol dehydrogenase; ethanol dehydrogenase; primary alcohol dehydrogenase; yeast alcohol dehydrogenase): NAD + Primary-Alcohols = NADH + H+ + Aldehydes
